Pathway figure: Proposed mechanism for promoting cellular uptake and overcoming MDR by Cur-pCB (poly(carboxybetaine)) -Dox in MCF-7/Adr cells
Paper: Polychemotherapy with Curcumin and Doxorubicin via Biological Nanoplatforms: Enhancing Antitumor Activity. Milad Ashrafizadeh, et al. Pharmaceutics. 2020 Nov;12(11):1084. PMC7697177, F2
Text mining of the figure suggests these Homo sapiens genes: ABCB1

Caption: Schematic diagram of the proposed mechanism for promoting cellular uptake and overcoming MDR by Cur-pCB (poly(carboxybetaine)) -Dox in MCF-7/Adr cells. The nanosized feature of the zwitterionic antifouling micelles and endocytic pathway to bypass P-gp-mediated drug efflux led to high cellular uptake of the conjugated drugs that were released in the tumor cells of high GSH concentration. However, pCB-Dox and pCB-Cur can be delivered separately into different cells so that the drugs fail to play a synergistic role in inhibiting the MDR effect (a). By contrast, Cur-pCB-Dox codelivers Dox and Cur into the same tumor cells and results in synergistic effects of the two drugs (b). Merging images of cell uptake of pCB-Dox (left), pCB-Dox + pCB-Cur (middle) and Cur-pCB-Dox (right) in MFC-7/Adr cells (c). Cur: curcumin; Dox: doxorubicin; MDR: multidrug resistance; pCB: poly(carboxybetaine). Addapted with permission from [].
